MNXR198872: Aldose reductase (acetol)

Reaction: NADH + hydroxyacetone = (R)-Propane-1,2-diol + NAD(+)
Not balanced or not checked.

The same reaction in each source database:
- BiGG ALR4x (Aldose reductase (acetol)): (R)-Propane-1,2-diol + Nicotinamide adenine dinucleotide = Acetol cytosol + H+ + Nicotinamide adenine dinucleotide - reduced
